MNXR119476: reaction in the MetaNetX namespace

Reaction: S-adenosyl-L-homocysteine + fusicocca-1,10(14)-diene-16-(hydroxymethyl)-3,8beta-diol + H(+) = S-adenosyl-L-methionine + fusicocca-1,10(14)-diene-3,8beta,16-triol
Mass and charge balanced.
Compounds:
- S-adenosyl-L-homocysteine (MNXM1102167; chebi:57856), C14H20N6O5S, charge 0, SMILES NC1=NC=NC2=C1N=CN2[C@@H]1O[C@H](CSCC[C@H]([NH3+])C(=O)[O-])[C@@H](O)[C@H]1O
- fusicocca-1,10(14)-diene-16-(hydroxymethyl)-3,8beta-diol (MNXM148245; metacycM:CPD-16829), C21H34O3, charge 0, SMILES COCC1(O)CC[C@@H]2/C1=C\[C@@]1(C)CCC(C(C)C)=C1CC(O)[C@@H]2C
- H(+) (MNXM1; mnx:PROTON), H, charge 1, SMILES [H+]
- S-adenosyl-L-methionine (MNXM1363767; chebi:59789), C15H23N6O5S, charge 1, SMILES C[S+](CC[C@H]([NH3+])C(=O)[O-])C[C@H]1O[C@@H](N2C=NC3=C2N=CN=C3N)[C@H](O)[C@@H]1O
- fusicocca-1,10(14)-diene-3,8beta,16-triol (MNXM148246; metacycM:CPD-16828), C20H32O3, charge 0, SMILES CC(C)C1=C2CC(O)[C@H](C)[C@@H]3CCC(O)(CO)/C3=C/[C@@]2(C)CC1
EC numbers: 2.1.1

The same reaction in each source database:
- MetaCyc RXN-15594: S-adenosyl-L-methionine + fusicocca-1,10(14)-diene-3,8beta,16-triol => fusicocca-1,10(14)-diene-16-(hydroxymethyl)-3,8beta-diol + S-adenosyl-L-homocysteine + H+
- ModelSEED rxn43774: S-Adenosyl-L-methionine + fusicocca-1,10(14)-diene-3,8beta,16-triol = S-Adenosyl-homocysteine + H+ + fusicocca-1,10(14)-diene-16-(hydroxymethyl)-3,8beta-diol
